Reaction: (2E,11Z)-octadecadienoyl-CoA + H2O = (3S)-hydroxy-(11Z)-octadecenoyl-CoA
Mass and charge balanced.
Compounds:
- (2E,11Z)-octadecadienoyl-CoA (MNXM1101925; chebi:76558), C39H62N7O17P3S, charge -4, SMILES CCCCCC/C=C\CCCCCCC/C=C/C(=O)SCCNC(=O)CCNC(=O)[C@H](O)C(C)(C)COP(=O)([O-])OP(=O)([O-])OC[C@H]1O[C@@H](N2C=NC3=C2N=CN=C3N)[C@H](O)[C@@H]1OP(=O)([O-])[O-]
- H2O (WATER; mnx:WATER), H2O, charge 0, SMILES [H]O[H]
- (3S)-hydroxy-(11Z)-octadecenoyl-CoA (MNXM1104140; chebi:232532), C39H64N7O18P3S, charge -4, SMILES CCCCCC/C=C\CCCCCCC[C@H](O)CC(=O)SCCNC(=O)CCNC(=O)[C@H](O)C(C)(C)COP(=O)([O-])OP(=O)([O-])OC[C@H]1O[C@@H](N2C=NC3=C2N=CN=C3N)[C@H](O)[C@@H]1OP(=O)([O-])[O-]

The same reaction in each source database:
- BiGG: (S)-3-Hydroxy-11-Cis-Octadecenoyl Coenzyme A = H2O H2O + Trans,Cis-Octadeca-2,11-Dienoyl Coenzyme A
- MetaCyc: (S)-3-hydroxy-(11Z)-octadecenoyl-CoA <=> (2E,11Z)-octadec-2,11-enoyl-CoA + H2O
- ModelSEED: H2O + (2E,11Z)-octadecenoyl-CoA = (S)-3-hydroxy-(11Z)-octadecenoyl-CoA
- VMH: Water + Trans,Cis-Octadeca-2,11-Dienoyl Coenzyme A => (S)-3-Hydroxy-11-Cis-Octadecenoyl Coenzyme A

Names: Enoyl Coenzyme A Hydratase; enoyl-CoA hydratase
EC numbers: 4.2.1.17 (enoyl-CoA hydratase)
Source identifiers: BiGG HMR_3245, MetaCyc RXN-17785, ModelSEED rxn44753, VMH HMR_3245, VMH HMR_3361
MetaNetX MNXR189315
